Curated chemical-gene interactions, Comparative Toxicogenomics Database
Organism: Cavia porcellus

Effects on cell and tissue processes:
- the compound inhibits the reaction [Serotonin results in increased negative regulation of colon smooth muscle contraction], in Colon (PMID 7556392)

Compound: Mianserin (MeSH D008803)
